Text mining of the figure suggests these Homo sapiens genes: NOTCH3, IRX1, GLI3, TANC2, NOTCH1, BNC1, SMAD2, SOX2, CITED4, TCF7L1, SATB2, EP300, CEBPB, TFCP2L1, TFAP2A, SOX15, TP53, DLX3, MYC, IRX4, BCL11A, IKZF1, LYL1, BACH2, LZTS1, IRF8, AFF3, RUNX1, IRF5, KLF15, TP73, VAV1, SNAI3, MAFF, NFYB, TFEB, ELL3, SMAD3, LEF1, JAZF1, SP140, APP, RUNX3, E2F2, NFATC1, TCL1A, EBF1
Text mining of the figure suggests these Mus musculus genes: Notch3, Irx1, Gli3, Tanc2, Pd, Notch1, Bnc1, Smad2, Sox2, Cited4, Tcf7l1, Satb2, Ep300, Cebpb, Tfcp2l1, Irx3, Tfap2a, Sox15, Dlx3, Myc, Irx4, Bcl11a, Ikzf1, Lyl1, Bach2, Lzts1, Irf8, Aff3, Runx1, Irf5, Klf15, Vav1, Snai3, Maff, Nfyb, Tfeb, Ell3, Smad3, Lef1, Jazf1, Sp140, App, Runx3, E2f2, Nfatc1, Ebf1

Caption: ΔNp63 and TAp63 TF networks. (a) Interaction Network for ΔNp63. Green molecules denote predicted co-regulators. Red arrows represent TFs that are likely direct targets of p63 as determined by overlay with ChIP-Seq information. Molecules with blue boundaries are those involved in Hair and Skin development and function. (b) Interaction Network of TAp63. Molecules denoted in blue are the predicted co-regulators. Molecules with green boundaries are involved in lymphoid tissue structure and development. The interaction networks (black lines connecting molecules) were generated by QIAGEN’s Ingenuity Pathway Analysis. The specific type of evidence in literature is denoted by–PP: Protein-Protein interaction, A: Activation, I: Inhibition, T: Transcription, E: Expression, PD: Protein-DNA interaction
Paper: A global analysis of the complex landscape of isoforms and regulatory networks of p63 in human cells and tissues. Isha Sethi, et al. BMC Genomics. 2015;16:584. PMC4528692, F4
Pathway figure: ΔNp63 and TAp63 TF networks
